Potential roles of BLM and its interaction partners in human cells Schematic diagram indicating alternative pathways for the repair of stalled replication forks that arise as a result of DNA damage
More complexity to the Bloom's syndrome complex. Yilun Liu, et al. Genes Dev. 2008 Oct 15;22(20):2737-2742. PMC2751278, F2

Potential roles of BLM and its interaction partners in human cells Schematic diagram indicating alternative pathways for the repair of stalled replication forks that arise as a result of DNA damage. Leading and lagging strand synthesis is shown in green and blue, respectively. (a–c) Following fork blockage, RAD51 recombinase can promote strand exchange between paired sisters, such that the DNA synthesis can bypass the damage in the leading strand by use of the sister chromatid. (c,d) The resulting recombination intermediate may then be dissociated by BLM–TopoIIIα to give rise to a noncrossover product. (e) Alternatively, BLM could promote fork regression to produce a chicken foot structure, or HJ, with the newly synthesized strands annealed with each other. (f) The newly synthesized strand from the undamaged parental strand can then serve as a template for lesion bypass. (d) The HJ may then be dissociated back to a replication fork allowing replication to continue. (g) A further possibility is that the 5′-end of the newly synthesized single-strand of DNA could fold back and reanneal to its original parental strand. DNA synthesis and branch migration could also give rise to dHJs (h), which in turn can be dissociated by BLM complex back to a replication fork structure without crossover formation (d). On the other hand, in the absence of a functional BLM complex, HJs formed by either fork regression (e) or by RAD51-dependent strand exchange reactions (c) could be resolved by HJ resolvases leading to DSB formation, which in turn can be repaired by homologous recombination to restore the replication fork with crossover (i). The involvement of BLM in each pathway is indicated, as are the potential roles of BLM interacting proteins (red). In some cases, the roles of BLM-interacting proteins are unknown (gray).
